G1/S Transition

Organism: Homo sapiens
Source: Reactome R-HSA-69206; GO: G1/S transition of mitotic cell cycle (GO:0000082)

Part of: Mitotic G1 phase and G1/S transition
Sub-pathways:
- E2F mediated regulation of DNA replication
- G1/S-Specific Transcription
- Cyclin E associated events during G1/S transition
- Activation of the pre-replicative complex

Cyclin E - Cdk2 complexes control the transition from G1 into S-phase. In this case, the binding of p21Cip1/Waf1 or p27kip1 is inhibitory. Important substrates for Cyclin E - Cdk2 complexes include proteins involved in the initiation of DNA replication. The two Cyclin E proteins are subjected to ubiquitin-dependent proteolysis, under the control of an E3 ubiquitin ligase known as the SCF. Cyclin A - Cdk2 complexes, which are also regulated by p21Cip1/Waf1 and p27kip1, are likely to be important for continued DNA synthesis, and progression into G2. An additional level of control of Cdk2 is reversible phosphorylation of Threonine-14 (T14) and Tyrosine-15 (Y15), catalyzed by the Wee1 and Myt1 kinases, and dephosphorylation by the three Cdc25 phosphatases, Cdc25A, B and C.

Genes (sub-pathways included) (121): ADRM1, AKT1, AKT2, AKT3, CABLES1, CCNA1, CCNA2, CCNB1, CCND1, CCNE1, CCNE2, CCNH, CDC25A, CDC45, CDC6, CDC7, CDK1, CDK2, CDK4, CDK7, CDKN1A, CDKN1B, CDT1, CKS1B, CUL1, DBF4, DHFR, E2F1, E2F4, E2F5, E2F6, FBXO5, GMNN, HDAC1, LIN37, LIN52, LIN54, LIN9, MAX, MCM10, MCM2, MCM3, MCM4, MCM5, MCM6, MCM7, MCM8, MNAT1, MYC, ORC1, ORC2, ORC3, ORC4, ORC5, ORC6, PCNA, POLA1, POLA2, POLE, POLE2, POLE3, POLE4, PPP2CA, PPP2CB, PPP2R1A, PPP2R1B, PPP2R3B, PRIM1, PRIM2, PSMA1, PSMA2, PSMA3, PSMA4, PSMA5, PSMA6, PSMA7, PSMB1, PSMB2, PSMB3, PSMB4, PSMB5, PSMB6, PSMB7, PSMC1, PSMC2, PSMC3, PSMC4, PSMC5, PSMC6, PSMD1, PSMD11, PSMD12, PSMD13, PSMD14, PSMD2, PSMD3, PSMD6, PSMD7, PSMD8, PTK6, RB1, RBBP4, RBL1, RBL2, RPA1, RPA2, RPA3, RPA4, RPS27A, RRM2, SEM1, SKP1, SKP2, TFDP1, TFDP2, TK1, TYMS, UBA52, UBB, UBC, WEE1